Organism: Homo sapiens
Source: CORUM
Cell line: HEK293 cells
Purification: bioluminescence resonance energy transfer; coimmunoprecipitation; confocal microscopy
Reference: PMID 23674134

Subunits (2):
- GPER1 (G protein-coupled estrogen receptor 1): G-protein coupled estrogen receptor 1
- RAMP3 (receptor activity modifying protein 3): Receptor activity-modifying protein 3

Complex: GPER1-RAMP3 complex
Functions: intracellular protein transport; G protein-coupled receptor signaling pathway; response to estradiol
